Oxidative Phosphorylation in Escherichia coli IAI1
Subsystem of iECIAI1_1343, a genome-scale metabolic model of Escherichia coli IAI1. It holds 49 reactions and 91 genes.
The model file names no subsystems; reactions are grouped by the subsystem or pathway that their identifiers have in BiGG, VMH, KEGG or MetaCyc, so a group may be only a fragment of its pathway.

- Glycerol 3-phosphate + Ubiquinone-8 => Dihydroxyacetone phosphate + Ubiquinol-8 in the cytosol. Glycerol-3-phosphate dehydrogenase (ubiquinone-8), encoded by (glpA and glpB and glpC) or glpD.
- H+ + NADH + Ubiquinone-8 => NAD+ + Ubiquinol-8 in the cytosol. NADH dehydrogenase (ubiquinone-8 ), encoded by ndh.
- NAD+ + NADPH => NADH + NADP+ in the cytosol. NAD transhydrogenase (EC 1.6.1.3, 1.6.1.2, 1.6.1.1), encoded by sthA or (pntB and pntA).
- H+ + NADPH + Oxidized thioredoxin => NADP+ + Reduced thioredoxin in the cytosol. Thioredoxin reductase (NADPH) (EC 1.8.1.9, 1.6.4.5), encoded by (trxA and trxB) or (trxB and trxC).
- ADP C10H12N5O10P2 [cytosol] + 4 H+ [periplasm] + Phosphate [cytosol] <=> ATP C10H12N5O13P3 [cytosol] + H2O [cytosol] + 3 H+ [cytosol]. ATP synthase (four protons for one ATP) (periplasm) (EC 3.6.3.14), encoded by ((atpF and atpE and atpB) and (atpC and atpD and atpG and atpA and atpH) and atpI) or ((atpF and atpE and atpB) and (atpC and atpD and atpG and atpA and atpH)).
- Gamma-butyrobetainyl-CoA + L-Carnitine <=> L-Carnitinyl-CoA + Gamma-butyrobetaine in the cytosol. Gamma-butyrobetainyl-CoA: carnitine CoA transferase (EC 2.8.3.21), encoded by caiB.
- L-Carnitinyl-CoA <=> D-carnitinyl-CoA in the cytosol. Carnitine-CoA racemase (EC 5.1.1), encoded by caiD.
- L-Carnitine + Crotonobetainyl-CoA <=> L-Carnitinyl-CoA + Crotonobetaine in the cytosol. Crotonobetainyl-CoA: carnitine CoA transferase (EC 2.8.3.21), encoded by caiB.
- L-Carnitinyl-CoA <=> Crotonobetainyl-CoA + H2O in the cytosol. Carnityl-CoA dehydratse (EC 4.2.1.149), encoded by caiD.
- ATP C10H12N5O13P3 + CoA + Crotonobetaine => ADP C10H12N5O10P2 + Crotonobetainyl-CoA + Phosphate in the cytosol. Crotonobetaine-CoA Ligase, encoded by caiC.
- ATP C10H12N5O13P3 + CoA + L-Carnitine => ADP C10H12N5O10P2 + L-Carnitinyl-CoA + Phosphate in the cytosol. Carnitine-CoA Ligase, encoded by caiC.
- ATP C10H12N5O13P3 + CoA + D-Carnitine => ADP C10H12N5O10P2 + D-carnitinyl-CoA + Phosphate in the cytosol. D-Carnitine-CoA Ligase, encoded by caiC.
- 2 H+ [cytosol] + 0.5 O2 [cytosol] + Ubiquinol-8 [cytosol] => H2O [cytosol] + 2 H+ [periplasm] + Ubiquinone-8 [cytosol]. Cytochrome oxidase bd (ubiquinol-8: 2 protons) (periplasm), encoded by (appC and appB) or (cydA and cydB).
- 4 H+ [cytosol] + 0.5 O2 [cytosol] + Ubiquinol-8 [cytosol] => H2O [cytosol] + 4 H+ [periplasm] + Ubiquinone-8 [cytosol]. Cytochrome oxidase bo3 (ubiquinol-8: 4 protons) (periplasm), encoded by cyoD and cyoC and cyoB and cyoA.
- D-Glucose [periplasm] + H2O [periplasm] + Ubiquinone-8 [cytosol] => D-Gluconate [periplasm] + H+ [periplasm] + Ubiquinol-8 [cytosol]. Glucose dehydrogenase (ubiquinone-8 as acceptor) (periplasm), encoded by gcd or yliI.
- Hydrogen [cytosol] + 2 H+ [cytosol] + Ubiquinone-8 [cytosol] => 2 H+ [periplasm] + Ubiquinol-8 [cytosol]. Hydrogenase (ubiquinone-8: 2 protons) (periplasm), encoded by (hyaA and hyaB and hyaC) or (hybC and hybB and hybA and hybO) or (hycG and hycF and hyfG and hycD and hycC and hycB).
- L-Lactate + Ubiquinone-8 => Pyruvate + Ubiquinol-8 in the cytosol. L-Lactate dehydrogenase (ubiquinone) (EC 1.1.2.3), encoded by lldD or (ykgE and ykgF and ykgG).
- H2O + Pyruvate + Ubiquinone-8 => Acetate + CO2 + Ubiquinol-8 in the cytosol. Pyruvate oxidase, encoded by poxB.
- D-Lactate + Ubiquinone-8 => Pyruvate + Ubiquinol-8 in the cytosol. D-lactate dehydrogenase, encoded by dld.
- Formate [periplasm] + 2 H+ [cytosol] + Ubiquinone-8 [cytosol] => CO2 [periplasm] + H+ [periplasm] + Ubiquinol-8 [cytosol]. Formate dehydrogenase (quinone-8) (periplasm), encoded by (fdoI and fdoH and fdnG) or (fdnG and fdnH and fdnI).
- H+ + NADPH + Ubiquinone-8 => NADP+ + Ubiquinol-8 in the cytosol. NADPH Quinone Reductase (Ubiquinone-8), encoded by mdaB.
- 4 H+ [cytosol] + NADH [cytosol] + Ubiquinone-8 [cytosol] => 3 H+ [periplasm] + NAD+ [cytosol] + Ubiquinol-8 [cytosol]. NADH dehydrogenase (ubiquinone-8 & 3 protons) (periplasm) (EC 1.6.5.3), encoded by nuoN and nuoM and nuoL and nuoK and nuoJ and nuoI and nuoH and nuoG and nuoF and nuoE and nuoC and nuoB and nuoA.
- 2 H+ [cytosol] + Nitrate [cytosol] + Ubiquinol-8 [cytosol] => H2O [cytosol] + 2 H+ [periplasm] + Nitrite [cytosol] + Ubiquinone-8 [cytosol]. Nitrate reductase (Ubiquinol-8) (periplasm), encoded by (narV and narW and narH and narG) or (narG and narH and narJ and narI).
- 5 H+ + 3 NADH + Nitrite => 2 H2O + 3 NAD+ + Ammonium in the cytosol. Nitrite Reductase (NADH) (EC 1.7.1.4, 1.7.1.15), encoded by nirB and nirD.
- ATP C10H12N5O13P3 + Diphosphate <=> ADP C10H12N5O10P2 + Inorganic triphosphate in the cytosol. Polyphosphate kinase, encoded by ppk.
- ATP C10H12N5O13P3 + Phosphate <=> ADP C10H12N5O10P2 + Diphosphate in the cytosol. Polyphosphate kinase, encoded by ppk.
- 2 O2 + Ubiquinol-8 => 2 H+ + 2 Superoxide anion + Ubiquinone-8 in the cytosol. Quinol monooxygenase (Ubiquinol-8), encoded by ygiN.
- Ubiquinone-8 + Succinate => Fumarate + Ubiquinol-8 in the cytosol. Succinate dehydrogenase (irreversible), encoded by sdhC and sdhD and sdhA and sdhB.
- 2 H+ [periplasm] + NADH [cytosol] + NADP+ [cytosol] => 2 H+ [cytosol] + NAD+ [cytosol] + NADPH [cytosol]. NAD(P) transhydrogenase (periplasm) (EC 1.6.1.1), encoded by pntB and pntA.
- Glycerol 3-phosphate + Menaquinone 8 => Dihydroxyacetone phosphate + Menaquinol 8 in the cytosol. Glycerol-3-phosphate dehydrogenase (menaquinone-8), encoded by glpA and glpB and glpC.
- 2 H+ [cytosol] + Menaquinol 8 [cytosol] + 0.5 O2 [cytosol] => H2O [cytosol] + 2 H+ [periplasm] + Menaquinone 8 [cytosol]. Cytochrome oxidase bd (menaquinol-8: 2 protons) (periplasm), encoded by appC and appB.
- H+ + Menaquinone 8 + NADH => Menaquinol 8 + NAD+ in the cytosol. NADH dehydrogenase (menaquinone-8 & 0 protons), encoded by ndh.
- Dimethyl sulfoxide + Menaquinol 8 => Dimethyl sulfide + H2O + Menaquinone 8 in the cytosol. Dimethyl sulfoxide reductase (Menaquinol 8), encoded by ynfE and ynfF and ynfG and ynfH.
- Hydrogen [cytosol] + 2 H+ [cytosol] + Menaquinone 8 [cytosol] => 2 H+ [periplasm] + Menaquinol 8 [cytosol]. Hydrogenase (menaquinone8: 2 protons) (periplasm), encoded by (hyaA and hyaB and hyaC) or (hybC and hybB and hybA and hybO).
- Dimethyl sulfoxide [periplasm] + Menaquinol 8 [cytosol] => Dimethyl sulfide [periplasm] + H2O [periplasm] + Menaquinone 8 [cytosol]. Dimethyl sulfoxide reductase (Menaquinol 8) (periplasm), no gene assigned.
- L-Lactate + Menaquinone 8 => Menaquinol 8 + Pyruvate in the cytosol. L-Lactate dehydrogenase (menaquinone) (EC 1.1.2.3), encoded by lldD or (ykgE and ykgF and ykgG).
- 2 H+ [cytosol] + Menaquinol 8 [cytosol] + Nitrate [cytosol] => H2O [cytosol] + 2 H+ [periplasm] + Menaquinone 8 [cytosol] + Nitrite [cytosol]. Nitrate reductase (Menaquinol-8) (periplasm), encoded by (narV and narW and narH and narG) or (narG and narH and narJ and narI).
- Formate [periplasm] + 2 H+ [cytosol] + Menaquinone 8 [cytosol] => CO2 [periplasm] + H+ [periplasm] + Menaquinol 8 [cytosol]. Formate Dehydrogenase (menaquinone-8) (periplasm), encoded by (fdnG and fdnH and fdnI) or (fdoI and fdoH and fdnG).
- Menaquinol 8 + 2 O2 => 2 H+ + Menaquinone 8 + 2 Superoxide anion in the cytosol. Quinol monooxygenase (menaquinol 8), encoded by ygiN.
- H+ + Menaquinone 8 + NADPH => Menaquinol 8 + NADP+ in the cytosol. NADPH Quinone Reductase (Menaquinone-8), encoded by mdaB.
- H+ + Menaquinol 8 + Trimethylamine N-oxide => H2O + Menaquinone 8 + Trimethylamine in the cytosol. Trimethylamine N-oxide reductase (menaquinol 8), encoded by ynfE and ynfF and ynfG and ynfH.
- 4 H+ [cytosol] + Menaquinone 8 [cytosol] + NADH [cytosol] => 3 H+ [periplasm] + Menaquinol 8 [cytosol] + NAD+ [cytosol]. NADH dehydrogenase (menaquinone-8 & 3 protons) (periplasm) (EC 1.6.5.3), encoded by nuoN and nuoM and nuoL and nuoK and nuoJ and nuoI and nuoH and nuoG and nuoF and nuoE and nuoC and nuoB and nuoA.
- H+ [periplasm] + Menaquinol 8 [cytosol] + Trimethylamine N-oxide [periplasm] => H2O [periplasm] + Menaquinone 8 [cytosol] + Trimethylamine [periplasm]. Trimethylamine N-oxide reductase (menaquinol 8) (periplasm), encoded by torC and torA.
- 2-Demethylmenaquinone 8 + Glycerol 3-phosphate => 2-Demethylmenaquinol 8 + Dihydroxyacetone phosphate in the cytosol. Glycerol-3-phosphate dehydrogenase (demethylmenaquinone-8) (EC 1.1.99.5), encoded by glpA and glpB and glpC.
- 2-Demethylmenaquinol 8 [cytosol] + H+ [periplasm] + Trimethylamine N-oxide [periplasm] => 2-Demethylmenaquinone 8 [cytosol] + H2O [periplasm] + Trimethylamine [periplasm]. Trimethylamine N-oxide reductase (demethylmenaquinol 8) (periplasm), encoded by torC and torA.
- 2-Demethylmenaquinone 8 + H+ + NADH => 2-Demethylmenaquinol 8 + NAD+ in the cytosol. NADH dehydrogenase (demethylmenaquinone-8 & 0 protons), encoded by ndh.
- 2-Demethylmenaquinone 8 [cytosol] + Hydrogen [cytosol] + 2 H+ [cytosol] => 2-Demethylmenaquinol 8 [cytosol] + 2 H+ [periplasm]. Hydrogenase (Demethylmenaquinone-8: 2 protons) (periplasm) (EC 1.18.99.1), encoded by (hyaA and hyaB and hyaC) or (hybC and hybB and hybA and hybO).
- 2-Demethylmenaquinone 8 [cytosol] + 4 H+ [cytosol] + NADH [cytosol] => 2-Demethylmenaquinol 8 [cytosol] + 3 H+ [periplasm] + NAD+ [cytosol]. NADH dehydrogenase (demethylmenaquinone-8 & 3 protons) (periplasm) (EC 1.6.5.3), encoded by nuoN and nuoM and nuoL and nuoK and nuoJ and nuoI and nuoH and nuoG and nuoF and nuoE and nuoC and nuoB and nuoA.
- 2-Demethylmenaquinone 8 + H+ + NADPH => 2-Demethylmenaquinol 8 + NADP+ in the cytosol. NADPH Quinone Reductase (2-Demethylmenaquinone-8), encoded by mdaB.